methyl indole-3-acetate interconversion

Organism: Arabidopsis thaliana
Source: AraCyc 15.0

Identifier: PWY0A-6303
Synonyms: MeIAA interconversion; Methyl IAA biosynthesis; MeIAA biosynthesis
Pathway class: Auxin Biosynthesis
Linked pathways: indole-3-acetate -> indole-3-acetate biosynthesis II
Evidence: experimental
References: PMID 16169896, 18467465, 19369216

Summary:
Indole-3-acetic acid (IAA) is an abundant form of the potent phytohormone auxin. It affects many aspects of plant growth and development and also participates in responses to biotic and abiotic stimuli [PMID 15749753, 18541211]. IAA can be conjugated to a number of small molecules, including sugars and amino acids and it can be modified with additional functional groups, including a methyl group. All of these additions, including methylation, can affect the biological activity and biochemical properties of this important hormone [PMID 15749753]. 

The biological relevance of methyl IAA (MeIAA) is still under investigation. The addition of a methyl group to IAA converts it from an acid to a nonpolar compound and should enable it to cross membranes more easily. [PMID 18467465]. Some experiments suggest that MeIAA is an inactive form of IAA [PMID 18467465]. On the other hand, several studies have shown that the exogenous application of MeIAA can cause auxin-like phenotypic changes in plants, and, in some cases, the phenotypes are even stronger than when IAA is applied directly [PMID 16169896, 17926040]. Therefore, if MeIAA is inactive, this suggests that plants must have adequate levels of MeIAA methylesterase activity to convert exogenously applied MeIAA to IAA. Endogenous MeIAA, like methyl salicylate [PMID 17916738], may be a transport form of the hormone that is moved from its site of production to a site of auxin activity and then transformed into active IAA by methylesterases [PMID 18467465].

MeIAA is difficult to detect in plants [PMID 16169896, 18467465], and this compound only accumulates at very low levels in Arabidopsis [PMID 18367217] however it has been observed in a number of plant species (catalogued in KNApSAcK). In addition, the phenotypic effects caused by changes the levels of IAMT or MES activity in plants argue that this pathway is important for normal plant growth and development [PMID 16169896, 18467465]. 

Additional work will be needed to clarify the biological role of MeIAA and to identify the taxonomic distribution of this pathway that can reversibly methylate an important regulator of plant growth, development, and environmental response.

Please note: Neither MeIAA nor MeIAA methylesterase activity have been experimentally verified in Populus trichocarpa or Picea glauca even though both have active IAA methyltransferases [PMID 17499822, 19369216]. However, it seems likely that the back reaction occurs. Notably, Populus trichocarpa and other Picea species do have predicted proteins with high similarity to the MeIAA methylesterase from Arabidopsis.

Steps:
1. S-adenosyl-L-methionine + indole-3-acetate => methyl (indol-3-yl)acetate + S-adenosyl-L-homocysteine (EC 2.1.1.278; RXN-9825)
   enzyme: indole-3-acetate carboxyl methyltransferase, encoded by AT5G55250.1; Km indole-3-acetate 13 µM; evidence: experimental, PMID 18162595, 16169896, 12897246
   follows step 2
2. methyl (indol-3-yl)acetate + H2O => indole-3-acetate + methanol (EC 3.1.1.1; RXN0A-10711)
   enzyme: methyl indole-3-acetate methylesterase, encoded by AT5G58310.1, AT2G23560.1, AT4G16690.1, AT2G23610.1, AT2G23620.1, AT2G23600.1; evidence: experimental, PMID 18467465
   enzyme: AT2G23600.2, encoded by AT2G23600.2
   enzyme: ghydrolase, acting on ester bonds, encoded by AT2G23590.1
   enzyme: hydrolase, encoded by AT3G29770.1, AT1G69240.1
   enzyme: methyl indole-3-acetate methylesterase, encoded by AT4G37150.1; evidence: experimental, PMID 18467465, 18643994
   enzyme: hydrolase, acting on ester bonds, encoded by AT4G37140.1
   enzyme: methyl indole-3-acetate methylesterase, encoded by AT3G10870.1; inhibited by Zn2+, Cu2+, Fe3+, Fe2+; Km methyl (indol-3-yl)acetate 13 µM; evidence: experimental, PMID 18467465

Genes (13): IAMT1, MES18, MES7, MES16, MES3, ACL, MES1, MES8, MES11, MES9, MEE69, MES15, MES17
